RAP1A/B
Signalling relations curated in SPIKE. Organism: Homo sapiens.
The most striking difference between RAP proteins and RAS proteins resides in their 61st amino acid: glutamine in RAS is replaced by threonine in RAP proteins. The product of this gene counteracts the mitogenic function of RAS because it can interact with RAS GAPs and RAF in a competitive manner.

Family with members: RAP1A, RAP1B